Nuclease SbcCD subunit C (sbcC, b0397, UniProt P13458)

Organism: Escherichia coli K-12 MG1655
General function: recombinational repair
Specific function: SbcCD cleaves DNA hairpin structures. These structures can inhibit DNA replication and are intermediates in certain DNA recombination reactions. The complex acts as a 3'->5' double strand exonuclease that can open hairpins. It also has a 5' single-strand endonuclease activity.

Gene Ontology:
Function: 3'-5'-exodeoxyribonuclease activity; ATP binding; cellular response to DNA damage stimulus; DNA replication; endonuclease activity; nucleic acid phosphodiester bond hydrolysis; recombinational repair